100-2 (cpd09161) in ModelSEED biochemistry

formula C31H36O12, charge 0, mass 600.0; SMILES C[C@@H]1O[C@@H](O[C@]23C(=O)C[C@](C)(O)C[C@@]2(O)C=CC2=C3C(=O)c3ccc([C@H]4C[C@@H](O)[C@H](O)[C@@H](C)O4)c(O)c3C2=O)CC[C@@H]1O; InChIKey KTRHQPOPFOJYBM-RKMMAMRYSA-N

KEGG C12408

Formed in:
- Aquayamycin + dTDP-beta-L-rhodinose <=> H+ + dTDP + 100-2 (rxn04501)
Consumed in:
- 100-2 + dTDP-beta-L-rhodinose <=> H+ + dTDP + Urdamycin G (rxn04502)